Pathway figure: Increased phosphatase regenerating liver-1 trigger vascular remodeling in injured ovary via platelet-derived growth factor signaling pathway
Paper: Increased phosphatase regenerating liver-1 trigger vascular remodeling in injured ovary via platelet-derived growth factor signaling pathway. Hyeri Park, et al. Stem Cell Res Ther. 2022;13:95. PMC8900363, F7
Automatic matches of the figure's words to Homo sapiens gene names (unchecked): MTOR, PDGFRB, SRC, FZD4, AMH, NOBOX, BMP15, EGFR
Automatic matches of the figure's words to Mus musculus gene names (unchecked): Mtor, Pdgfrb, Src, Fzd4, Amh, Nobox, Bmp15, Egfr

Caption: Graphical abstract describes that PRL-1 activates PDGF signaling to improve vascular remodeling in ovarian, thereby improving ovarian function. PD-MSCs placenta-derived mesenchymal stem cells, PRL-1 phosphatase of regenerating liver-1, PDGF-BB platelet-derived growth factor-BB, PDGFRβ platelet-derived growth factor receptor beta, VEGF vascular endothelial growth factor, VEGFR2 vascular endothelial growth factor receptor 2, mTOR mammalian target of rapamycin, LC3 microtube-associated protein 1 light chain 3, PKCδ protein kinase C-delta, Src proto-oncogene tyrosine-protein kinase Src, ERG ETS-related gene, FZD4 frizzled class receptor 4, AMH anti-Mullerian hormone, E2 estrogen, Nobox newborn ovary homeobox, BMP15 bone morphogenetic protein 15, EGFR epidermal growth factor receptor
